Reaction: Holo-[citrate (pro-3S)-lyase] (MNXM162949) + acetate (MNXM26) = Acetyl-[citrate (pro-3S)-lyase] (MNXM727674) + H2O (WATER)
Not balanced or not checked.

The same reaction in each source database:
- KEGG: Acetyl-[citrate (pro-3S)-lyase] + H2O <=> Holo-[citrate (pro-3S)-lyase] + Acetate

Names: [citrate-(pro-3S)-lyase](acetyl-form) hydrolase; citrate-lyase deacetylase
EC numbers: 3.1.2.16 (citrate-lyase deacetylase)
Source identifiers: KEGG R04450
MetaNetX MNXR148737
